Tradd: innate immunity interactions
Curated in InnateDB. Organism: Mus musculus.

Complex of 4 interactors (physical association). coimmunoprecipitation, fibroblast, PMID 15357952
Tlr4 physically interacts with Tradd (physical interaction). coimmunoprecipitation, macrophage, ascites, PMID 18719121
Tnfrsf1a interacts with Tradd (physical association). coimmunoprecipitation, embryonic fibroblast cell line, PMID 19150425; anti bait coimmunoprecipitation, PMID 19641494
Tradd physically interacts with Tnfrsf1a (physical interaction). gst pull down, kidney cell line, PMID 11181075; coimmunoprecipitation, fibroblast, PMID 10795740